# Vi polysaccharide biosynthesis protein TviE
KEGG ortholog K22916
Symbol: tviE, vipC

[Modules]
- Salmonella enterica pathogenicity signature, Vi antigen (M00857)

[Functional classification]
- KEGG Orthology (KO) > Not Included in Pathway or Brite > Unclassified: metabolism > Glycan metabolism

[Cross-references]
- COG: COG0438
- CAZy: GT4

[References]
- Virlogeux I et al. Role of the viaB locus in synthesis, transport and expression of Salmonella typhi Vi antigen. Microbiology 141 ( Pt 12):3039-47 (1995) PMID:8574397
- Hashimoto Y et al. Complete nucleotide sequence and molecular characterization of ViaB region encoding Vi antigen in Salmonella typhi. J Bacteriol 175:4456-65 (1993) PMID:8331073
